(RS)-1-benzyl-1,2,3,4-tetrahydroisoquinoline N-methyltransferase
EC 2.1.1.115
Class: Transferases > Transferring one-carbon groups > Methyltransferases
Systematic name: S-adenosyl-L-methionine:(RS)-1-benzyl-1,2,3,4-tetrahydroisoquinoline N-methyltransferase
Also called: norreticuline N-methyltransferase

Reaction:
- S-adenosyl-L-methionine + (RS)-1-benzyl-1,2,3,4-tetrahydroisoquinoline = S-adenosyl-L-homocysteine + N-methyl-(RS)-1-benzyl-1,2,3,4-tetrahydroisoquinoline

Reactions in KEGG:
- S-Adenosyl-L-methionine + (S)-Coclaurine <=> S-Adenosyl-L-homocysteine + (S)-N-Methylcoclaurine + H+ (R04692)
- S-Adenosyl-L-methionine + (S)-Norreticuline <=> S-Adenosyl-L-homocysteine + (S)-Reticuline (R05211)
- S-Adenosyl-L-methionine + (R)-Norreticuline <=> S-Adenosyl-L-homocysteine + (R)-Reticuline (R05216)
- S-Adenosyl-L-methionine + (S)-6-O-Methylnorlaudanosoline <=> S-Adenosyl-L-homocysteine + 3'-Hydroxy-N-methyl-(S)-coclaurine (R08794)
- S-Adenosyl-L-methionine + (R,S)-Tetrahydrobenzylisoquinoline <=> S-Adenosyl-L-homocysteine + N-Methyl-(R,S)-tetrahydrobenzylisoquinoline + H+ (R04713)

Substrates:
- S-adenosyl-L-methionine; (RS)-1-benzyl-1,2,3,4-tetrahydroisoquinoline

Products:
- S-adenosyl-L-homocysteine; N-methyl-(RS)-1-benzyl-1,2,3,4-tetrahydroisoquinoline

Pathways:
- Isoquinoline alkaloid biosynthesis (map00950)
- Biosynthesis of secondary metabolites (map01110)

Comment:
- Broad substrate specificity for (RS)-1-benzyl-1,2,3,4-tetrahydroisoquinolines; including coclaurine, norcoclaurine, isococlaurine, norarmepavine, norreticuline and tetrahydropapaverine. Both R- and S-enantiomers are methylated. The enzyme participates in the pathway leading to benzylisoquinoline alkaloid synthesis in plants. The physiological substrate is likely to be coclaurine. The enzyme was earlier termed norreticuline N-methyltransferase. However, norreticuline has not been found to occur in nature and that name does not reflect the broad specificity of the enzyme for (RS)-1-benzyl-1,2,3,4-tetrahydroisoquinolines.

Orthologs:
- (RS)-1-benzyl-1,2,3,4-tetrahydroisoquinoline N-methyltransferase (CNMT, K13384)

History:
- EC 2.1.1.115 created 1999

References:
- Frenzel T and Zenk MH. Purification and characterization of three isoforms of S-adenosyl-L-methionine: (R,S)-tetrahydrobenzyl-isoquinoline N-methyltransferase from Berberis koetineana cell cultures. Phytochemistry 29:3491-3497 (1990)
